Category: Hydroxycarboxylic acid receptors
Organism: Homo sapiens
Source: GPCRdb, subfamily

Members (3):
HCAR1, HCAR2, HCAR3